Possible Homo sapiens genes, matched automatically to the figure's text: ESCO1, ESCO2, PDS5B, PDS5A, WAPL, NIPBL, HDAC8, MAU2

Caption: Model for diverse cohesinopathy phenotypes. In interphase (red shading), cohesin binding to chromatin is dynamic, with varying residency times. Interphase cohesin binding is likely to be cell type-specific and to contribute toward regulating developmental genes. Mutations in cohesin subunits and their key interphase regulators (e.g., Nipbl, Hdac8) primarily impact on the regulation of gene expression, including transcriptional regulation of growth pathways. This results in syndromic developmental defects that derive from dysregulated transcription, with the possibility of cell death as a contributing factor. From S phase to G2/M (blue shading), the overriding function of cohesin involves sister chromatid cohesion and DNA damage repair. Key regulators in this process include the CoAT ESCO2 and other DNA damage repair proteins. Mutations in these regulators result in chromosome segregation defects, genomic instability, and cell death. Increased cell death and reduced cell proliferation results in too few cells to make up body structures, leading to a different class of developmental defects and dysregulation of metabolic pathways. Transcription of a small subset of hypersensitive genes, including some in the Notch signaling pathway, appears to be sensitive to both interphase and S/G2 modes of cohesin binding.
Paper: Diverse Developmental Disorders from The One Ring: Distinct Molecular Pathways Underlie the Cohesinopathies. Julia A. Horsfield, et al. Front Genet. 2012;3:171. PMC3439829, Figure 4
Pathway figure: Diverse cohesinopathy phenotypes
